MNXR196128: phosphoacetylglucosamine mutase

Reaction: N-acetyl-alpha-D-glucosamine 1-phosphate + 2 H(+) = N-Acetylglucosamine 6-phosphate
Mass and charge balanced.
EC numbers: 5.4.2.3 (phosphoacetylglucosamine mutase)

The same reaction in each source database:
- SABIO-RK 11321: N-Acetylglucosamine 6-phosphate = N-Acetylglucosamine 1-phosphate
